Regulon: VV21354 regulon
Species: Vibrio vulnificus CMCP6
Database: RegPrecise 3
Biological process: Metabolite transport
Regulator family: GntR/MocR
Regulator locus tag: VV21354
Regulog: VV21354 - Vibrionales
Regulator type: Transcription factor
Size: 1 genes in 1 operons
Method: comparative genomics reconstruction; positions are relative to the first gene's start codon

Regulated operons:
Operon PF00892
  Site: AACTGTACTGG-(19)-ATCTGTACCGT at -152 (score 9.1)
  PF00892 (VV21355): Permease of the drug/metabolite transporter (DMT) superfamily
